JAG1: pathway-derived functional interactions
Reactome functional interaction network. Organism: Homo sapiens.

- JAG1 acts on [catalysis] RBPJ.
- JAG1 is acted on by [activation] DNM1, EPS15, NEURL1.
- JAG1 is acted on by [catalysis] ADAM10, F3, MIB1.
- JAG1 is functionally linked, without direction, to [activation, inhibition] NOTCH2NLB.
- JAG1 is functionally linked, without direction, to [same complex, shared input] NOTCH1, NOTCH2, NOTCH3, NOTCH4, RPS27A, UBA52, UBB, UBC.
- JAG1 is inhibited by (-) [inhibition, same complex] DLL3.
- JAG1 is inhibited by (-) [inhibition] MFAP5.